Cx-SAM (cpd35531) in ModelSEED biochemistry

formula C16H22N6O7S, charge 0, mass 442.446; SMILES Nc1ncnc2c1ncn2[C@@H]1O[C@H](C[S+](CC[C@H]([NH3+])C(=O)[O-])CC(=O)[O-])[C@@H](O)[C@H]1O; InChIKey VFFTYSZNZJBRBG-DYXDMYNLSA-N

Synonyms: S-adenosyl-S-carboxymethyl-L-homocysteine; S-adenosyl-S-carboxymethyl-L-homocystein; [(3S)-3-amino-3-carboxypropyl]{[(2S,3S,4R,5R)-5-(6-aminopurin-9-yl)-3,4-dihydroxyoxolan-2-yl]methyl}(carboxymethyl)sulfanium; carboxy-S-adenosyl-L-methionine; carboxy-SAM

MetaCyc CPD-15403; ChEBI 134278

Formed in:
- S-Adenosyl-L-methionine + Prephenate => H2O + Phenylpyruvate + Cx-SAM (rxn40807)
Consumed in:
- Cx-SAM + 5-HYDROXYU34-TRNA <=> S-Adenosyl-homocysteine + H+ + 5-oxyacetylU34-tRNA (rxn41097)
- Cx-SAM + 5-hydroxyuridine(34) in tRNA <=> S-Adenosyl-homocysteine + H+ + 5-carboxymethoxyuridine(34) in tRNA (rxn53370)
- Cx-SAM + a [protein] C-terminal L-alaninyl-(2S)-2-amino-2-sulfanylacetate <=> S-Adenosyl-homocysteine + H+ + a [protein] C-terminal L-alaninyl-thia-L-glutamate (rxn60679)